RHEA:62804: 2 7-demethylsiderin + NADPH + O2 = desertorin A + NADP(+) + 2 H2O

Left side:
- 2 x 7-demethylsiderin: CHEBI:145991; formula C11H10O4, charge 0; SMILES COc1cc(=O)oc2cc(O)cc(C)c12
- NADPH [NADPH(4−)]: CHEBI:57783; formula C21H26N7O17P3, charge -4; SMILES NC(=O)C1=CN([C@@H]2O[C@H](COP(=O)([O-])OP(=O)([O-])OC[C@H]3O[C@@H](n4cnc5c(N)ncnc54)[C@H](OP(=O)([O-])[O-])[C@@H]3O)[C@@H](O)[C@H]2O)C=CC1
- O2 [dioxygen]: CHEBI:15379; formula O2, charge 0; SMILES O=O
Right side:
- desertorin A [desertorin A(1−)]: CHEBI:145993; formula C22H17O8, charge -1; SMILES COc1cc(=O)oc2cc([O-])c(-c3c(O)cc(C)c4c(OC)cc(=O)oc34)c(C)c12
- NADP(+) [NADP(3−)]: CHEBI:58349; formula C21H25N7O17P3, charge -3; SMILES NC(=O)c1ccc[n+]([C@@H]2O[C@H](COP(=O)([O-])OP(=O)([O-])OC[C@H]3O[C@@H](n4cnc5c(N)ncnc54)[C@H](OP(=O)([O-])[O-])[C@@H]3O)[C@@H](O)[C@H]2O)c1
- 2 x H2O [water]: CHEBI:15377; formula H2O, charge 0; SMILES O
Reaction SMILES (left to right): COC1=CC(=O)OC2=C1C(C)=CC(O)=C2.COC1=CC(=O)OC2=C1C(C)=CC(O)=C2.NC(=O)C1=CN([C@@H]2O[C@H](COP(=O)([O-])OP(=O)([O-])OC[C@H]3O[C@@H](N4C=NC5=C4N=CN=C5N)[C@H](OP(=O)([O-])[O-])[C@@H]3O)[C@@H](O)[C@H]2O)C=CC1.O=O>>COC1=CC(=O)OC2=C1C(C)=C(C1=C(O)C=C(C)C3=C1OC(=O)C=C3OC)C([O-])=C2.NC(=O)C1=CC=C[N+]([C@@H]2O[C@H](COP(=O)([O-])OP(=O)([O-])OC[C@H]3O[C@@H](N4C=NC5=C4N=CN=C5N)[C@H](OP(=O)([O-])[O-])[C@@H]3O)[C@@H](O)[C@H]2O)=C1.[H]O[H].[H]O[H]
Status: approved, chemically balanced.

Enzymes curated in Swiss-Prot (1 proteins, 1 organisms):
- Aspergillus desertorum (Emericella desertorum): desC, Bicoumarin synthase desC (A0A0N9HKQ7; physiological direction left-to-right; experimental; PMID:26389790)

Literature: PMID:26389790
